MNXR105644: Y+LAT2 Utilized transport

Reaction: L-leucine (MNXM1106761) [side 1] + Na(+) (MNXM27) [side 2] + L-glutamine (MNXM37) [side 2] = L-leucine (MNXM1106761) [side 2] + Na(+) (MNXM27) [side 1] + L-glutamine (MNXM37) [side 1]
Mass and charge balanced. Transport between compartments.
Compounds:
- L-leucine (MNXM1106761; chebi:57427), C6H13NO2, charge 0, SMILES CC(C)C[C@H]([NH3+])C(=O)[O-]
- Na(+) (MNXM27; chebi:29101), Na, charge 1, SMILES [Na+]
- L-glutamine (MNXM37; chebi:58359), C5H10N2O3, charge 0, SMILES NC(=O)CC[C@H]([NH3+])C(=O)[O-]

The same reaction in each source database:
- BiGG r1710 (Y+LAT2 Utilized transport): L-Glutamine [cytosol] + Sodium [cytosol] + L-Leucine [extracellular] = L-Leucine [cytosol] + L-Glutamine [extracellular] + Sodium [extracellular]
- VMH r1710: Sodium [extracellular] + L-glutamine [extracellular] + L-leucine [cytosol] => Sodium [cytosol] + L-glutamine [cytosol] + L-leucine [extracellular]
